Pathway: 1,4-dihydroxy-2-naphthoate biosynthesis
Organism: Vibrio cholerae serotype O1 (strain M66-2)

Class: Quinol/quinone metabolism

Sub-pathway: 1,4-dihydroxy-2-naphthoate from chorismate
Step 2 of 7: 2-succinyl-5-enolpyruvyl-6-hydroxy-3-cyclohexene-1-carboxylate synthase, gene menD (VCM66_1899), UniProt C3LNS6, EC 2.2.1.9
  isochorismate + 2-oxoglutarate + H(+) = 5-enolpyruvoyl-6-hydroxy-2-succinyl-cyclohex-3-ene-1-carboxylate + CO2 [RHEA:25593]
  Cofactors: Mg(2+), Mn(2+), thiamine diphosphate
  Evidence for the pathway: by sequence model
Step 4 of 7: o-succinylbenzoate synthase, gene menC (VCM66_1896), UniProt C3LNS3, EC 4.2.1.113
  (1R,6R)-6-hydroxy-2-succinyl-cyclohexa-2,4-diene-1-carboxylate = 2-succinylbenzoate + H2O [RHEA:10196]
  Cofactors: a divalent metal cation
  Evidence for the pathway: by sequence model
